Organism: Roseiflexus castenholzii (strain DSM 13941 / HLO8)

Sub-pathway: 1,4-dihydroxy-2-naphthoate from chorismate
Step 2 of 7: 2-succinyl-5-enolpyruvyl-6-hydroxy-3-cyclohexene-1-carboxylate synthase, gene menD (Rcas_4217), UniProt A7NRP8, EC 2.2.1.9
  isochorismate + 2-oxoglutarate + H(+) = 5-enolpyruvoyl-6-hydroxy-2-succinyl-cyclohex-3-ene-1-carboxylate + CO2 [RHEA:25593]
  Cofactors: Mg(2+), Mn(2+), thiamine diphosphate
  Evidence for the pathway: by sequence model

Pathway: 1,4-dihydroxy-2-naphthoate biosynthesis (quinol/quinone metabolism) in Roseiflexus castenholzii (strain DSM 13941 / HLO8).
